# Mutation-inactivated KEAP1 to KEAP1-NRF2 signaling pathway
KEGG network element N00244, Homo sapiens
Type: Variant

Definition:
KEAP1* // NRF2 => (HMOX1,NQO1,GST,TXNRD1)

Steps:
Step 1: KEAP1* has lost its interaction with NRF2 (NFE2L2).
Step 2: NRF2 induces expression of (HMOX1,NQO1,GST,TXNRD1) (HMOX1, NQO1, GSTO2, GSTA5, GSTA1, GSTA2, GSTA3, GSTA4, GSTM1, GSTM2, GSTM3, GSTM4, GSTM5, GSTP1, GSTT1, GSTT2, MGST1, MGST2, MGST3, GSTT2B, GSTO1, TXNRD1).

Variants:
  9817v1 (KEAP1*)  KEAP1 mutation

Genes:
  KEAP1; kelch like ECH associated protein 1 (GeneID 9817)
  NFE2L2; nuclear factor, erythroid 2 like 2 (GeneID 4780)
  HMOX1; heme oxygenase 1 (GeneID 3162)
  NQO1; NAD(P)H quinone dehydrogenase 1 (GeneID 1728)
  GSTO2; glutathione S-transferase omega 2 (GeneID 119391)
  GSTA5; glutathione S-transferase alpha 5 (GeneID 221357)
  GSTA1; glutathione S-transferase alpha 1 (GeneID 2938)
  GSTA2; glutathione S-transferase alpha 2 (GeneID 2939)
  GSTA3; glutathione S-transferase alpha 3 (GeneID 2940)
  GSTA4; glutathione S-transferase alpha 4 (GeneID 2941)
  GSTM1; glutathione S-transferase mu 1 (GeneID 2944)
  GSTM2; glutathione S-transferase mu 2 (GeneID 2946)
  GSTM3; glutathione S-transferase mu 3 (GeneID 2947)
  GSTM4; glutathione S-transferase mu 4 (GeneID 2948)
  GSTM5; glutathione S-transferase mu 5 (GeneID 2949)
  GSTP1; glutathione S-transferase pi 1 (GeneID 2950)
  GSTT1; glutathione S-transferase theta 1 (GeneID 2952)
  GSTT2; glutathione S-transferase theta 2 (gene/pseudogene) (GeneID 2953)
  MGST1; microsomal glutathione S-transferase 1 (GeneID 4257)
  MGST2; microsomal glutathione S-transferase 2 (GeneID 4258)
  MGST3; microsomal glutathione S-transferase 3 (GeneID 4259)
  GSTT2B; glutathione S-transferase theta 2B (gene/pseudogene) (GeneID 653689)
  GSTO1; glutathione S-transferase omega 1 (GeneID 9446)
  TXNRD1; thioredoxin reductase 1 (GeneID 7296)

Network maps:
  Hepatocellular carcinoma (nt06263)
  KEAP1-NRF2 signaling (cancer) (nt06226)

Pathways:
  Hepatocellular carcinoma (hsa05225)

Diseases:
  Hepatocellular carcinoma (H00048)

References:
  Kansanen E et al. The Keap1-Nrf2 pathway: Mechanisms of activation and dysregulation in cancer. Redox Biol 1:45-9 (2013) PMID:24024136
  Praslicka BJ et al. The complex role of NRF2 in cancer: a genomic view Curr Opin Toxicol 1:37-45 (2016) doi:10.1016/j.cotox.2016.09.003
  Nault JC et al. NRF2/KEAP1 and Wnt/beta-catenin in the multistep process of liver carcinogenesis in humans and rats. Hepatology 62:677-9 (2015) PMID:25846427
